tert-butyl hydroperoxide + [thioredoxin]-dithiol = tert-butanol + [thioredoxin]-disulfide + H2O
Rhea reaction RHEA:63840

Left side:
- tert-butyl hydroperoxide: CHEBI:64090; formula C4H10O2, charge 0; SMILES CC(C)(C)OO
- [thioredoxin]-dithiol: GENERIC:10698; reactive part L-cysteine residue (CHEBI:29950, position n); reactive part L-cysteine residue (CHEBI:29950, position n+3)
Right side:
- tert-butanol: CHEBI:45895; formula C4H10O, charge 0; SMILES CC(C)(C)O
- [thioredoxin]-disulfide: GENERIC:10700; reactive part L-cystine residue (CHEBI:50058, position n/n+3)
- H2O [water]: CHEBI:15377; formula H2O, charge 0; SMILES O
Reaction SMILES (left to right): CC(C)(C)OO.*N[C@@H](CS)C(*)=O.*N[C@@H](CS)C(*)=O>>CC(C)(C)O.*N[C@@H](CSSC[C@H](N*)C(*)=O)C(*)=O.[H]O[H]
Status: approved, chemically balanced.
Gene Ontology function: GO:0140824 thioredoxin-dependent peroxiredoxin activity
Specific form of: a hydroperoxide + [thioredoxin]-dithiol = an alcohol + [thioredoxin]-disulfide + H2O (RHEA:62620)

Enzymes curated in Swiss-Prot (3 proteins, 3 organisms):
- Chlamydomonas reinhardtii (Chlamydomonas smithii): GPX5, Glutathione peroxidase-like peroxiredoxin GPX5 (O22448; physiological direction left-to-right; experimental; PMID:19690965)
- Plasmodium falciparum (isolate 3D7): TPx(Gl), Glutathione peroxidase-like thioredoxin peroxidase (Q8I5T2; physiological direction left-to-right; experimental; PMID:11087748)
- Drosophila melanogaster (Fruit fly): Gtpx, Glutathione peroxidase-like thioredoxin peroxidase (Q9VZQ8; physiological direction left-to-right; by similarity)

Literature: PMID:11087748, PMID:20356456
